Organism: Homo sapiens

Complexes listed under this subunit:
- [this subunit] x2 [PDB; PDB:5ht6]

Subunit: KMT2E